Text mining of the figure suggests these Homo sapiens genes: CAT, BMP4, BMP2

Caption: (A) Temporal expression of Bmp4, Bmp2, noggin and a putative Bmp activity reporter (see ). Solid area, strong expression; striped areas, expression is lost from some but not all sites. (B) Schematic summary of multiple expression sites of noggin, Bmp4 and Bmp2 during functional phases of the hair cycle. From .
Paper: Analyses of regenerative wave patterns in adult hair follicle populations reveal macro-environmental regulation of stem cell activity. Maksim V. Plikus, et al. Int J Dev Biol. 2009;53(5-6):857-868. PMC2759942, F5
Pathway figure: Analyses of regenerative wave patterns in adult hair follicle populations reveal macro-environmental regulation of stem cell activity.
